A drug

## Properties
- Formula: C23H32O4
- Exact mass: 372.2301
- Mol weight: 372.50

## Efficacy
- Menstruation disorder agent, Progesterone receptor agonist

## Targets
- NR3C3 (PGR)

## Pathways of the targets
- Oocyte meiosis (hsa04114)
- Progesterone-mediated oocyte maturation (hsa04914)
- Estrogen signaling pathway (hsa04915)

## Class
- Hormonal agent
- DG02004  Progesterone
- DG01666  Progesterone receptor agonist

Name of this drug: Hydroxyprogesterone 17alfa-acetate
KEGG drug D08053
Also called: Gestageno (TN)

## Classification
- Anatomical Therapeutic Chemical (ATC) classification > G GENITO URINARY SYSTEM AND SEX HORMONES > G03 SEX HORMONES AND MODULATORS OF THE GENITAL SYSTEM > G03D PROGESTOGENS > G03DA Pregnen (4) derivatives > G03DA03 Hydroxyprogesterone
- Drug groups > Hormonal agent > DG02004  Progesterone > DG00467  Hydroxyprogesterone
- Drug groups > Hormonal agent > DG01666  Progesterone receptor agonist > DG00467  Hydroxyprogesterone
- Target-based classification of drugs > Nuclear receptors > Estrogen like receptors > 3-Ketosteroid receptor > NR3C3 (PGR)

## Comment
- ATC code: G03DA03
- Chemical structure group: DG00467
- Product (DG00467): D00949<JP/US>

## Cross-references
- CAS: 17308-02-0
- PubChem: 96024746
- LigandBox: D08053
- NIKKAJI: J287.002I
